MNXR200488: reaction in the MetaNetX namespace

Reaction: (22R)-22-hydroxycholesterol-26-al + an oxidized flavin + 2 H2O = (22R)-22,26-dihydroxycholesterol + a reduced flavin + O2
Not balanced or not checked.
Compounds:
- (22R)-22-hydroxycholesterol-26-al (MNXM1560126; metacycM:CPD-26585), C27H44O3, charge 0, SMILES CC(C=O)CC[C@@H](O)[C@@H](C)[C@H]1CC[C@H]2[C@@H]3CC=C4C[C@@H](O)CC[C@]4(C)[C@H]3CC[C@]12C
- an oxidized flavin (MNXM729100; chebi:60531), C12H8N4O2*, charge -1, SMILES [*]N1C2=CC(C)=C(C)C=C2N=C2C(=O)[N-]C(=O)N=C21
- H2O (WATER; mnx:WATER), H2O, charge 0, SMILES [H]O[H]
- (22R)-22,26-dihydroxycholesterol (MNXM481829; metacycM:CPD-18643), C27H46O3, charge 0, SMILES CC(CO)CC[C@@H](O)[C@@H](C)[C@H]1CC[C@H]2[C@@H]3CC=C4C[C@@H](O)CC[C@]4(C)[C@H]3CC[C@]12C
- a reduced flavin (MNXM728238; chebi:62787), C12H11N4O2*, charge 0, SMILES [*]N1C2=CC(C)=C(C)C=C2NC2=C1NC(=O)NC2=O
- O2 (MNXM735438; chebi:15379), O2, charge 0, SMILES O=O
EC numbers: 1.14.13

The same reaction in each source database:
- MetaCyc RXN-24031: (22R)-22,26-dihydroxycholesterol + dioxygen + a reduced [NADPH-hemoprotein reductase] => (22R)-22-hydroxycholesterol-26-al + 2 H2O + an oxidized [NADPH-hemoprotein reductase]
